Organism: Homo sapiens
Category: Metabolite Pathway / Drug Action

Summary:
Enflurane is a halogenated inhalational anesthetic agent used for the induction and maintenance of anesthesia and for analgesia during labor and delivery. In addition, it is known to cause increased cardio depressant effects when compared to other inhaled anesthetics. Studies have found that enflurane binds to the calcium channels in the cardiac sarcoplasmic reticulum causing cardio depressant effects. The Ca2+ release channel of cardiac sarcoplasmic reticulum (SR) has been implicated as a potential target contributing to anesthetic-induced myocardial depression. Enflurane (1.6 vol%) activated the Ca2+ release channel by increasing the open probability (fraction of time that the channel is open) without altering the channel conductance. These agents altered channel gating by increasing the duration of open events, rather than the number of open events. My decreasing the amount of intracellular calcium available, calcium cannot readily bind to calmodulin and muscle contraction is inhibited.

Proteins:
Tropomyosin alpha-1 chain (TPM1, P09493); Tropomyosin beta chain (TPM2, P07951); Beta-1 adrenergic receptor (ADRB1, P08588); Ryanodine receptor 2 (RYR2, Q92736); cAMP-dependent protein kinase type I-alpha regulatory subunit (PRKAR1A, P10644); Sodium/calcium exchanger 1 (SLC8A1, P32418); Sarcoplasmic/endoplasmic reticulum calcium ATPase 2 (ATP2A2, P16615); cAMP-dependent protein kinase catalytic subunit alpha (PRKACA, P17612)

Compounds and other labels in the diagram:
Activation; Adenosine diphosphate; Adenosine triphosphate; Calcium; Enflurane; Epinephrine; Phosphate; Sodium; Troponin; Water

References:
PMID 29126136, PMID 8053596, PMID 1850580, PMID 7741301, PMID 10441323, PMID 10441324, PMID 2844796, PMID 1374913, PMID 11241183, PMID 14702039, PMID 15046072, PMID 8809036, PMID 11159936, PMID 12891677, PMID 15048902

Pathway: Enflurane Calcium Channel Cardiac Muscle Relaxation Action Pathway (SMP0126668)